MNXR176806: RXN-4315.c

Reaction: N(6)-(Delta(2)-isopentenyl)adenosine (MNXM3661) + H2O (WATER) = N(6)-dimethylallyladenine (MNXM727256) + aldehydo-D-ribose (MNXM732918)
Mass and charge balanced.
Compounds:
- N(6)-(Delta(2)-isopentenyl)adenosine (MNXM3661; chebi:62881), C15H21N5O4, charge 0, SMILES CC(C)=CCNC1=NC=NC2=C1N=CN2[C@@H]1O[C@H](CO)[C@@H](O)[C@H]1O
- H2O (WATER; mnx:WATER), H2O, charge 0, SMILES [H]O[H]
- N(6)-dimethylallyladenine (MNXM727256; chebi:17660), C10H13N5, charge 0, SMILES CC(C)=CCNC1=C2N=CNC2=NC=N1
- aldehydo-D-ribose (MNXM732918; chebi:47014), C5H10O5, charge 0, SMILES O=C[C@H](O)[C@H](O)[C@H](O)CO

The same reaction in each source database:
- ModelSEED rxn23926 (RXN-4315.c): H2O + Isopentenyl adenosine = N6-Dimethylallyladenine + RIBOSE
